Pathway: terpenoid biosynthesis
Organism: Ailanthus altissima (Tree-of-heaven) (Toxicodendron altissimum)

Class: Secondary metabolite biosynthesis

Member: Melianol synthase CYP71BQ17, gene CYP71BQ17, UniProt P0DXI4, EC 1.14.14.-
  dihydroniloticin + 2 reduced [NADPH--hemoprotein reductase] + 2 O2 => melianol + 2 oxidized [NADPH--hemoprotein reductase] + 3 H2O + 2 H(+) [RHEA:80283] PMID:36082289
  Cofactors: heme
  Location: Membrane; Single-pass membrane protein
  Evidence for the pathway: experimental (PMID:36082289)
Member: Dihydroniloticin synthase CYP71CD4, gene CYP71CD4, UniProt P0DXI3, EC 1.14.14.-
  tirucalla-7,24-dien-3beta-ol + 2 reduced [NADPH--hemoprotein reductase] + 2 O2 => dihydroniloticin + 2 oxidized [NADPH--hemoprotein reductase] + 2 H2O + 2 H(+) [RHEA:80279] PMID:36082289
  Cofactors: heme
  Location: Membrane; Single-pass membrane protein
  Evidence for the pathway: experimental (PMID:36082289)
Member: 7,8-epoxymelianol synthase CYP88A154, gene CYP88A154, UniProt A0A9Y1LLN2, EC 1.14.14.-
  melianol + reduced [NADPH--hemoprotein reductase] + O2 => 7,8-epoxymelianol + oxidized [NADPH--hemoprotein reductase] + H2O + H(+) [RHEA:80291] PMID:36821810
  Cofactors: heme
  Location: Membrane; Single-pass membrane protein
  Function: Monooxygenase involved in the biosynthesis of glabretanes, limonoids and quassinoids triterpene natural products such as ailanthone, chaparrinone, glaucarubinone and amarolide, allelopathic degraded triterpene lactones inhibiting the growth of other plants, and possessing antimalarial, antifeedant, insecticidal, anti-inflammatory and anticancer activities (PubMed:36821810). Catalyzes the epoxidation of melianol to produce 7,8-epoxymelianol (PubMed:36821810).
  Evidence for the pathway: experimental (PMID:36821810)
Member: Isomeliandiol synthase ISM1, gene ISM1, UniProt A0A9Y1LNE1, EC 5.3.3.-
  7,8-epoxymelianol => isomeliandiol [RHEA:80295] PMID:36821810
  Location: Membrane; Multi-pass membrane protein
  Evidence for the pathway: experimental (PMID:36821810)
Member: Protoglabretal synthase ISM2, gene ISM2, UniProt A0A9Y1LQX3, EC 5.3.3.-
  7,8-epoxymelianol => protoglabretal [RHEA:80299] PMID:36821810
  Location: Membrane; Multi-pass membrane protein
  Evidence for the pathway: experimental (PMID:36821810)
Member: Tirucalla-7,24-dien-3beta-ol synthase OSC2, gene OSC2, UniProt P0DXI2, EC 5.4.99.56
  (S)-2,3-epoxysqualene => tirucalla-7,24-dien-3beta-ol [RHEA:31887] PMID:36082289
  Evidence for the pathway: experimental (PMID:36082289)
Member: Lupeol synthase OSC3, gene OSC3, UniProt P0DXI1, EC 5.4.99.41
  (S)-2,3-epoxysqualene => lupeol [RHEA:31383] PMID:36082289
  Evidence for the pathway: experimental (PMID:36082289)
